Action of retinoids in the prevention of non-melanoma skin cancer (NMSC)
Chemoprevention in Skin Cancer: What Advice?. Ariadna Ortiz-Brugués, et al. Cancers (Basel). 2026 Feb;18(3). PMC12896719, F1

Mechanisms of action of retinoids in the prevention of non-melanoma skin cancer (NMSC). This figure illustrates the multimodal chemopreventive actions of systemic retinoids in NMSC, including direct antitumor effects on keratinocytes, inhibition of oncogenic signaling pathways, modulation of the tumor microenvironment, and protection against UV-mediated carcinogenesis

Candidate Homo sapiens genes, from OCR of the figure and alias matching: RARA, RAB40B, RARB, RARG, RXRA, RXRB, RXRG, FOS, FOSB, JUN, JUNB, JUND, EPHB2, MAPK1, MAPK3
